Two_Clusters_200nm_channels_sim-4 (Virtual Cell model, repository ChrisAlexNorman/SynaSim)

cloned from 'Two Clusters Master' owned by user cnorman
cloned from 'Model 2 - two clusters' owned by user Mendonca_et_al_2022
cloned from 'Model 2 - two clusters' owned by user SnFr_project1
cloned from 'Nat_Comm_project' owned by user virtual_synapse
cloned from 'CaM_project_11' owned by user yuliatimka_1_001
cloned from 'CaM_project_7' owned by user Volynski_1_001
cloned from 'CaM_project_6' owned by user yuliatimka_1_001
cloned from 'PCD_004_Gauss_pump1' owned by user Volynski_1_001
cloned from 'PCD_003_NL_pump1' owned by user yuliatimka_1_001
cloned from 'PCD_003_NL_pump1' owned by user Volynski_1_001
cloned from 'PCD_001' owned by user Volynski
cloned from '!Test model 1' owned by user yuliatimka

Compartments: extracellular; cytosol; Membrane

Species
- CaNrCaNrCaCrCaCr [cytosol]: initial (5.41E-9 * CaM1_initial)
- CaEnB2 [cytosol]: initial 16.551
- CaNrCaNrCaCtCr [cytosol]: initial (5.63E-8 * CaM1_initial)
- ATPCa [cytosol]: initial 0.014
- CaEnB1 [cytosol]: initial 10.304
- EnB2 [cytosol]: initial 78.449
- NtNtCtCt [cytosol]: initial (0.996 * CaM1_initial)
- CaNtNrCtCt [cytosol]: initial (4.79E-4 * CaM1_initial)
- NtNtCaCtCr [cytosol]: initial (0.00322 * CaM1_initial)
- pump [Membrane]: initial (z < 0.415)
- NtNtCaCrCaCr [cytosol]: initial (3.09E-4 * CaM1_initial)
- ATP [cytosol]: initial 57.986
- Ca [cytosol]: initial 0.05
- CaNrCaNrCtCt [cytosol]: initial (1.74E-5 * CaM1_initial)
- CaNtNrCaCrCaCr [cytosol]: initial (1.49E-7 * CaM1_initial)
- CaNtNrCaCtCr [cytosol]: initial (1.55E-6 * CaM1_initial)
- EnB1 [cytosol]: initial 84.696
- Ca_extracellular [extracellular]: initial 0
- ntntctct [cytosol]: initial ((0.996 * (((x ^ 2.0) + (y ^ 2.0) + (z ^ 2.0)) >= 0.0841) * (z < 0.245) * mem1 * CaM2_initial) + (0.996 * (z >= 0.245) * mem2 * CaM2_initial))
- Cantnrctct [cytosol]: initial ((4.79E-4 * (((x ^ 2.0) + (y ^ 2.0) + (z ^ 2.0)) >= 0.0841) * (z < 0.245) * mem1 * CaM2_initial) + (4.79E-4 * (z >= 0.245) * mem2 * CaM2_initial))
- ntntCactcr [cytosol]: initial ((0.00322 * (((x ^ 2.0) + (y ^ 2.0) + (z ^ 2.0)) >= 0.0841) * (z < 0.245) * mem1 * CaM2_initial) + (0.00322 * (z >= 0.245) * mem2 * CaM2_initial))
- CanrCanrctct [cytosol]: initial ((1.74E-5 * (((x ^ 2.0) + (y ^ 2.0) + (z ^ 2.0)) >= 0.0841) * (z < 0.245) * mem1 * CaM2_initial) + (1.74E-5 * (z >= 0.245) * mem2 * CaM2_initial))
- CantnrCactcr [cytosol]: initial ((1.55E-6 * (((x ^ 2.0) + (y ^ 2.0) + (z ^ 2.0)) >= 0.0841) * (z < 0.245) * mem1 * CaM2_initial) + (1.55E-6 * (z >= 0.245) * mem2 * CaM2_initial))
- ntntCacrCacr [cytosol]: initial ((3.09E-4 * (((x ^ 2.0) + (y ^ 2.0) + (z ^ 2.0)) >= 0.0841) * (z < 0.245) * mem1 * CaM2_initial) + (3.09E-4 * (z >= 0.245) * mem2 * CaM2_initial))
- CanrCanrCactcr [cytosol]: initial ((5.63E-8 * (((x ^ 2.0) + (y ^ 2.0) + (z ^ 2.0)) >= 0.0841) * (z < 0.245) * mem1 * CaM2_initial) + (5.63E-8 * (z >= 0.245) * mem2 * CaM2_initial))
- CantnrCacrCacr [cytosol]: initial ((1.49E-7 * (((x ^ 2.0) + (y ^ 2.0) + (z ^ 2.0)) >= 0.0841) * (z < 0.245) * mem1 * CaM2_initial) + (1.49E-7 * (z >= 0.245) * mem2 * CaM2_initial))
- CanrCanrCacrCacr [cytosol]: initial ((5.41E-9 * (((x ^ 2.0) + (y ^ 2.0) + (z ^ 2.0)) >= 0.0841) * (z < 0.245) * mem1 * CaM2_initial) + (5.41E-9 * mem2 * CaM2_initial * (z >= 0.245)))
- CaChC1PQ1_Membrane [Membrane]: initial ((x >= (xC1PQ1 - (0.5 * dC1PQ1))) * (x <= (xC1PQ1 + (0.5 * dC1PQ1))) * (y >= (yC1PQ1 - (0.5 * dC1PQ1))) * (y <= (yC1PQ1 + (0.5 * dC1PQ1))) * (z >= 0.42))
- CaChC1PQ2_Membrane [Membrane]: initial ((x >= (xC1PQ2 - (0.5 * dC1PQ2))) * (x <= (xC1PQ2 + (0.5 * dC1PQ2))) * (y >= (yC1PQ2 - (0.5 * dC1PQ2))) * (y <= (yC1PQ2 + (0.5 * dC1PQ2))) * (z >= 0.42))
- CaChC1PQ3_Membrane [Membrane]: initial ((x >= (xC1PQ3 - (0.5 * dC1PQ3))) * (x <= (xC1PQ3 + (0.5 * dC1PQ3))) * (y >= (yC1PQ3 - (0.5 * dC1PQ3))) * (y <= (yC1PQ3 + (0.5 * dC1PQ3))) * (z >= 0.42))
- CaChC1PQ4_Membrane [Membrane]: initial ((x >= (xC1PQ4 - (0.5 * dC1PQ4))) * (x <= (xC1PQ4 + (0.5 * dC1PQ4))) * (y >= (yC1PQ4 - (0.5 * dC1PQ4))) * (y <= (yC1PQ4 + (0.5 * dC1PQ4))) * (z >= 0.42))
- CaChC1PQ6_Membrane [Membrane]: initial ((x >= (xC1PQ6 - (0.5 * dC1PQ6))) * (x <= (xC1PQ6 + (0.5 * dC1PQ6))) * (y >= (yC1PQ6 - (0.5 * dC1PQ6))) * (y <= (yC1PQ6 + (0.5 * dC1PQ6))) * (z >= 0.42))
- CaChC1PQ5_Membrane [Membrane]: initial ((x >= (xC1PQ5 - (0.5 * dC1PQ5))) * (x <= (xC1PQ5 + (0.5 * dC1PQ5))) * (y >= (yC1PQ5 - (0.5 * dC1PQ5))) * (y <= (yC1PQ5 + (0.5 * dC1PQ5))) * (z >= 0.42))
- CaChC1PQ7_Membrane [Membrane]: initial ((x >= (xC1PQ7 - (0.5 * dC1PQ7))) * (x <= (xC1PQ7 + (0.5 * dC1PQ7))) * (y >= (yC1PQ7 - (0.5 * dC1PQ7))) * (y <= (yC1PQ7 + (0.5 * dC1PQ7))) * (z >= 0.42))
- CaChC1N1_Membrane [Membrane]: initial ((x >= (xC1N1 - (0.5 * dC1N1))) * (x <= (xC1N1 + (0.5 * dC1N1))) * (y >= (yC1N1 - (0.5 * dC1N1))) * (y <= (yC1N1 + (0.5 * dC1N1))) * (z >= 0.42))
- CaChC1N5_Membrane [Membrane]: initial ((x >= (xC1N5 - (0.5 * dC1N5))) * (x <= (xC1N5 + (0.5 * dC1N5))) * (y >= (yC1N5 - (0.5 * dC1N5))) * (y <= (yC1N5 + (0.5 * dC1N5))) * (z >= 0.42))
- CaChC1R1_Membrane [Membrane]: initial ((x >= (xC1R1 - (0.5 * dC1R1))) * (x <= (xC1R1 + (0.5 * dC1R1))) * (y >= (yC1R1 - (0.5 * dC1R1))) * (y <= (yC1R1 + (0.5 * dC1R1))) * (z >= 0.42))
- CaChC1N2_Membrane [Membrane]: initial ((x >= (xC1N2 - (0.5 * dC1N2))) * (x <= (xC1N2 + (0.5 * dC1N2))) * (y >= (yC1N2 - (0.5 * dC1N2))) * (y <= (yC1N2 + (0.5 * dC1N2))) * (z >= 0.42))
- CaChC1N8_Membrane [Membrane]: initial ((x >= (xC1N8 - (0.5 * dC1N8))) * (x <= (xC1N8 + (0.5 * dC1N8))) * (y >= (yC1N8 - (0.5 * dC1N8))) * (y <= (yC1N8 + (0.5 * dC1N8))) * (z >= 0.42))
- CaChC1N7_Membrane [Membrane]: initial ((x >= (xC1N7 - (0.5 * dC1N7))) * (x <= (xC1N7 + (0.5 * dC1N7))) * (y >= (yC1N7 - (0.5 * dC1N7))) * (y <= (yC1N7 + (0.5 * dC1N7))) * (z >= 0.42))
- CaChC1N4_Membrane [Membrane]: initial ((x >= (xC1N4 - (0.5 * dC1N4))) * (x <= (xC1N4 + (0.5 * dC1N4))) * (y >= (yC1N4 - (0.5 * dC1N4))) * (y <= (yC1N4 + (0.5 * dC1N4))) * (z >= 0.42))
- CaChC1N6_Membrane [Membrane]: initial ((x >= (xC1N6 - (0.5 * dC1N6))) * (x <= (xC1N6 + (0.5 * dC1N6))) * (y >= (yC1N6 - (0.5 * dC1N6))) * (y <= (yC1N6 + (0.5 * dC1N6))) * (z >= 0.42))
- CaChC1N3_Membrane [Membrane]: initial ((x >= (xC1N3 - (0.5 * dC1N3))) * (x <= (xC1N3 + (0.5 * dC1N3))) * (y >= (yC1N3 - (0.5 * dC1N3))) * (y <= (yC1N3 + (0.5 * dC1N3))) * (z >= 0.42))
- CaChC2N3_Membrane [Membrane]: initial ((x >= (xC2N3 - (0.5 * dC2N3))) * (x <= (xC2N3 + (0.5 * dC2N3))) * (y >= (yC2N3 - (0.5 * dC2N3))) * (y <= (yC2N3 + (0.5 * dC2N3))) * (z >= 0.42))
- CaChC2N1_Membrane [Membrane]: initial ((x >= (xC2N1 - (0.5 * dC2N1))) * (x <= (xC2N1 + (0.5 * dC2N1))) * (y >= (yC2N1 - (0.5 * dC2N1))) * (y <= (yC2N1 + (0.5 * dC2N1))) * (z >= 0.42))
- CaChC2N8_Membrane [Membrane]: initial ((x >= (xC2N8 - (0.5 * dC2N8))) * (x <= (xC2N8 + (0.5 * dC2N8))) * (y >= (yC2N8 - (0.5 * dC2N8))) * (y <= (yC2N8 + (0.5 * dC2N8))) * (z >= 0.42))
- CaChC2N7_Membrane [Membrane]: initial ((x >= (xC2N7 - (0.5 * dC2N7))) * (x <= (xC2N7 + (0.5 * dC2N7))) * (y >= (yC2N7 - (0.5 * dC2N7))) * (y <= (yC2N7 + (0.5 * dC2N7))) * (z >= 0.42))
- CaChC2N4_Membrane [Membrane]: initial ((x >= (xC2N4 - (0.5 * dC2N4))) * (x <= (xC2N4 + (0.5 * dC2N4))) * (y >= (yC2N4 - (0.5 * dC2N4))) * (y <= (yC2N4 + (0.5 * dC2N4))) * (z >= 0.42))
- CaChC2PQ7_Membrane [Membrane]: initial ((x >= (xC2PQ7 - (0.5 * dC2PQ7))) * (x <= (xC2PQ7 + (0.5 * dC2PQ7))) * (y >= (yC2PQ7 - (0.5 * dC2PQ7))) * (y <= (yC2PQ7 + (0.5 * dC2PQ7))) * (z >= 0.42))
- CaChC2N5_Membrane [Membrane]: initial ((x >= (xC2N5 - (0.5 * dC2N5))) * (x <= (xC2N5 + (0.5 * dC2N5))) * (y >= (yC2N5 - (0.5 * dC2N5))) * (y <= (yC2N5 + (0.5 * dC2N5))) * (z >= 0.42))
- CaChC2PQ5_Membrane [Membrane]: initial ((x >= (xC2PQ5 - (0.5 * dC2PQ5))) * (x <= (xC2PQ5 + (0.5 * dC2PQ5))) * (y >= (yC2PQ5 - (0.5 * dC2PQ5))) * (y <= (yC2PQ5 + (0.5 * dC2PQ5))) * (z >= 0.42))
- CaChC2N2_Membrane [Membrane]: initial ((x >= (xC2N2 - (0.5 * dC2N2))) * (x <= (xC2N2 + (0.5 * dC2N2))) * (y >= (yC2N2 - (0.5 * dC2N2))) * (y <= (yC2N2 + (0.5 * dC2N2))) * (z >= 0.42))
- CaChC2PQ2_Membrane [Membrane]: initial ((x >= (xC2PQ2 - (0.5 * dC2PQ2))) * (x <= (xC2PQ2 + (0.5 * dC2PQ2))) * (y >= (yC2PQ2 - (0.5 * dC2PQ2))) * (y <= (yC2PQ2 + (0.5 * dC2PQ2))) * (z >= 0.42))
- CaChC2PQ3_Membrane [Membrane]: initial ((x >= (xC2PQ3 - (0.5 * dC2PQ3))) * (x <= (xC2PQ3 + (0.5 * dC2PQ3))) * (y >= (yC2PQ3 - (0.5 * dC2PQ3))) * (y <= (yC2PQ3 + (0.5 * dC2PQ3))) * (z >= 0.42))
- CaChC2PQ1_Membrane [Membrane]: initial ((x >= (xC2PQ1 - (0.5 * dC2PQ1))) * (x <= (xC2PQ1 + (0.5 * dC2PQ1))) * (y >= (yC2PQ1 - (0.5 * dC2PQ1))) * (y <= (yC2PQ1 + (0.5 * dC2PQ1))) * (z >= 0.42))
- CaChC2PQ4_Membrane [Membrane]: initial ((x >= (xC2PQ4 - (0.5 * dC2PQ4))) * (x <= (xC2PQ4 + (0.5 * dC2PQ4))) * (y >= (yC2PQ4 - (0.5 * dC2PQ4))) * (y <= (yC2PQ4 + (0.5 * dC2PQ4))) * (z >= 0.42))
- CaChC2R1_Membrane [Membrane]: initial ((x >= (xC2R1 - (0.5 * dC2R1))) * (x <= (xC2R1 + (0.5 * dC2R1))) * (y >= (yC2R1 - (0.5 * dC2R1))) * (y <= (yC2R1 + (0.5 * dC2R1))) * (z >= 0.42))
- CaChC2PQ6_Membrane [Membrane]: initial ((x >= (xC2PQ6 - (0.5 * dC2PQ6))) * (x <= (xC2PQ6 + (0.5 * dC2PQ6))) * (y >= (yC2PQ6 - (0.5 * dC2PQ6))) * (y <= (yC2PQ6 + (0.5 * dC2PQ6))) * (z >= 0.42))
- CaChC2N6_Membrane [Membrane]: initial ((x >= (xC2N6 - (0.5 * dC2N6))) * (x <= (xC2N6 + (0.5 * dC2N6))) * (y >= (yC2N6 - (0.5 * dC2N6))) * (y <= (yC2N6 + (0.5 * dC2N6))) * (z >= 0.42))

Reactions
1. EnB2 reaction: EnB2 [cytosol] + Ca [cytosol] <=> CaEnB2 [cytosol]
   rate = (((Kf * EnB2) * Ca) - (Kr * CaEnB2))
   with Kf = 11 s-1.uM-1, Kr = 2.607 s-1
   in cytosol
2. (ddd): CaNtNrCaCtCr [cytosol] + Ca [cytosol] <=> CaNtNrCaCrCaCr [cytosol]
   rate = (((Kf * CaNtNrCaCtCr) * Ca) - (Kr * CaNtNrCaCrCaCr))
   with Kf = 25 s-1.uM-1, Kr = 13 s-1
   in cytosol
3. (aaa): NtNtCaCrCaCr [cytosol] + Ca [cytosol] <=> CaNtNrCaCrCaCr [cytosol]
   rate = (((Kf * NtNtCaCrCaCr) * Ca) - (Kr * CaNtNrCaCrCaCr))
   with Kf = 1540 s-1.uM-1, Kr = 160000 s-1
   in cytosol
4. (bb): CaNtNrCtCt [cytosol] + Ca [cytosol] <=> CaNrCaNrCtCt [cytosol]
   rate = (((Kf * CaNtNrCtCt) * Ca) - (Kr * CaNrCaNrCtCt))
   with Kf = 32000 s-1.uM-1, Kr = 44000 s-1
   in cytosol
5. (dd): NtNtCaCtCr [cytosol] + Ca [cytosol] <=> NtNtCaCrCaCr [cytosol]
   rate = (((Kf * NtNtCaCtCr) * Ca) - (Kr * NtNtCaCrCaCr))
   with Kf = 25 s-1.uM-1, Kr = 13 s-1
   in cytosol
6. (bbb): CaNtNrCaCtCr [cytosol] + Ca [cytosol] <=> CaNrCaNrCaCtCr [cytosol]
   rate = (((Kf * CaNtNrCaCtCr) * Ca) - (Kr * CaNrCaNrCaCtCr))
   with Kf = 32000 s-1.uM-1, Kr = 44000 s-1
   in cytosol
7. (dddd): Ca [cytosol] + CaNrCaNrCaCtCr [cytosol] <=> CaNrCaNrCaCrCaCr [cytosol]
   rate = (((Kf * Ca) * CaNrCaNrCaCtCr) - (Kr * CaNrCaNrCaCrCaCr))
   with Kf = 25 s-1.uM-1, Kr = 13 s-1
   in cytosol
8. (A): ntntctct [cytosol] + Ca [cytosol] <=> Cantnrctct [cytosol]
   rate = (((Kf * ntntctct) * Ca) - (Kr * Cantnrctct))
   with Kf = 1540 s-1.uM-1, Kr = 160000 s-1
   in cytosol
9. (cc): Ca [cytosol] + CaNtNrCtCt [cytosol] <=> CaNtNrCaCtCr [cytosol]
   rate = (((Kf * Ca) * CaNtNrCtCt) - (Kr * CaNtNrCaCtCr))
   with Kf = 168 s-1.uM-1, Kr = 2600 s-1
   in cytosol
10. (a): NtNtCtCt [cytosol] + Ca [cytosol] <=> CaNtNrCtCt [cytosol]
   rate = (((Kf * NtNtCtCt) * Ca) - (Kr * CaNtNrCtCt))
   with Kf = 1540 s-1.uM-1, Kr = 160000 s-1
   in cytosol
11. (C): ntntctct [cytosol] + Ca [cytosol] <=> ntntCactcr [cytosol]
   rate = (((Kf * ntntctct) * Ca) - (Kr * ntntCactcr))
   with Kf = 168 s-1.uM-1, Kr = 2600 s-1
   in cytosol
12. (CCC): CanrCanrctct [cytosol] + Ca [cytosol] <=> CanrCanrCactcr [cytosol]
   rate = (((Kf * CanrCanrctct) * Ca) - (Kr * CanrCanrCactcr))
   with Kf = 168 s-1.uM-1, Kr = 2600 s-1
   in cytosol
13. (BB): Ca [cytosol] + Cantnrctct [cytosol] <=> CanrCanrctct [cytosol]
   rate = (((Kf * Ca) * Cantnrctct) - (Kr * CanrCanrctct))
   with Kf = 32000 s-1.uM-1, Kr = 44000 s-1
   in cytosol
14. (CC): Ca [cytosol] + Cantnrctct [cytosol] <=> CantnrCactcr [cytosol]
   rate = (((Kf * Ca) * Cantnrctct) - (Kr * CantnrCactcr))
   with Kf = 168 s-1.uM-1, Kr = 2600 s-1
   in cytosol
15. (BBB): CantnrCactcr [cytosol] + Ca [cytosol] <=> CanrCanrCactcr [cytosol]
   rate = (((Kf * CantnrCactcr) * Ca) - (Kr * CanrCanrCactcr))
   with Kf = 32000 s-1.uM-1, Kr = 44000 s-1
   in cytosol
16. (DDD): CantnrCactcr [cytosol] + Ca [cytosol] <=> CantnrCacrCacr [cytosol]
   rate = (((Kf * CantnrCactcr) * Ca) - (Kr * CantnrCacrCacr))
   with Kf = 25 s-1.uM-1, Kr = 13 s-1
   in cytosol
17. (AAA): ntntCacrCacr [cytosol] + Ca [cytosol] <=> CantnrCacrCacr [cytosol]
   rate = (((Kf * ntntCacrCacr) * Ca) - (Kr * CantnrCacrCacr))
   with Kf = 1540 s-1.uM-1, Kr = 160000 s-1
   in cytosol
18. (BBBB): CantnrCacrCacr [cytosol] + Ca [cytosol] <=> CanrCanrCacrCacr [cytosol]
   rate = (((Kf * CantnrCacrCacr) * Ca) - (Kr * CanrCanrCacrCacr))
   with Kf = 32000 s-1.uM-1, Kr = 44000 s-1
   in cytosol
19. r2: ntntCacrCacr [cytosol] <=> NtNtCaCrCaCr [cytosol]
   rate = ((Kf * ntntCacrCacr) - (Kr * NtNtCaCrCaCr))
   with Kf = 1e+06 s-1, Kr = 0 s-1
   in cytosol
20. (ccc): Ca [cytosol] + CaNrCaNrCtCt [cytosol] <=> CaNrCaNrCaCtCr [cytosol]
   rate = (((Kf * Ca) * CaNrCaNrCtCt) - (Kr * CaNrCaNrCaCtCr))
   with Kf = 168 s-1.uM-1, Kr = 2600 s-1
   in cytosol
21. EnB1 reaction: EnB1 [cytosol] + Ca [cytosol] <=> CaEnB1 [cytosol]
   rate = (((Kf * EnB1) * Ca) - (Kr * CaEnB1))
   with Kf = 87 s-1.uM-1, Kr = 35.757 s-1
   in cytosol
22. (bbbb): Ca [cytosol] + CaNtNrCaCrCaCr [cytosol] <=> CaNrCaNrCaCrCaCr [cytosol]
   rate = (((Kf * Ca) * CaNtNrCaCrCaCr) - (Kr * CaNrCaNrCaCrCaCr))
   with Kf = 32000 s-1.uM-1, Kr = 44000 s-1
   in cytosol
23. (c): NtNtCtCt [cytosol] + Ca [cytosol] <=> NtNtCaCtCr [cytosol]
   rate = (((Kf * NtNtCtCt) * Ca) - (Kr * NtNtCaCtCr))
   with Kf = 168 s-1.uM-1, Kr = 2600 s-1
   in cytosol
24. (aa): NtNtCaCtCr [cytosol] + Ca [cytosol] <=> CaNtNrCaCtCr [cytosol]
   rate = (((Kf * NtNtCaCtCr) * Ca) - (Kr * CaNtNrCaCtCr))
   with Kf = 1540 s-1.uM-1, Kr = 160000 s-1
   in cytosol
25. (AA): ntntCactcr [cytosol] + Ca [cytosol] <=> CantnrCactcr [cytosol]
   rate = (((Kf * ntntCactcr) * Ca) - (Kr * CantnrCactcr))
   with Kf = 1540 s-1.uM-1, Kr = 160000 s-1
   in cytosol
26. (DD): ntntCactcr [cytosol] + Ca [cytosol] <=> ntntCacrCacr [cytosol]
   rate = (((Kf * ntntCactcr) * Ca) - (Kr * ntntCacrCacr))
   with Kf = 25 s-1.uM-1, Kr = 13 s-1
   in cytosol
27. r0: CanrCanrCacrCacr [cytosol] <=> CaNrCaNrCaCrCaCr [cytosol]
   rate = ((Kf * CanrCanrCacrCacr) - (Kr * CaNrCaNrCaCrCaCr))
   with Kf = 1e+06 s-1, Kr = 0 s-1
   in cytosol
28. r1: CantnrCacrCacr [cytosol] <=> CaNtNrCaCrCaCr [cytosol]
   rate = ((Kf * CantnrCacrCacr) - (Kr * CaNtNrCaCrCaCr))
   with Kf = 1e+06 s-1, Kr = 0 s-1
   in cytosol
29. Ca to ATP binding: Ca [cytosol] + ATP [cytosol] <=> ATPCa [cytosol]
   rate = (((Kf * Ca) * ATP) - (Kr * ATPCa))
   with Kf = 500 s-1.uM-1, Kr = 100000 s-1
   in cytosol
30. (DDDD): CanrCanrCactcr [cytosol] + Ca [cytosol] <=> CanrCanrCacrCacr [cytosol]
   rate = (((Kf * CanrCanrCactcr) * Ca) - (Kr * CanrCanrCacrCacr))
   with Kf = 25 s-1.uM-1, Kr = 13 s-1
   in cytosol
31. Membrane Extrusion pump: Ca_extracellular [extracellular] <=> Ca [cytosol]
   modifier: pump [Membrane] (raises the rate)
   rate = - (pump * beta * krem * (Ca - Ca_rest) / adjust)
   with Ca_rest = 0.05 uM
   in Membrane
32. Cluster1_PQ1: Ca_extracellular [extracellular] <=> Ca [cytosol]
   modifier: CaChC1PQ1_Membrane [Membrane]
   rate = CaChC1PQ1_Membrane * ((739.3817734369727*t+-0.35379138170713664)*(t>=0.0005563390530296479)*(t<0.0006075808285273119)) + ((914.1649728772121*t+-0.4601997149862737)*(t>=0.0006182311529880026)*(t<0.0006193137460784544)) + ((962.5067184574567*t+-0.49035458207359395)*(t>=0.0006250284789144866)*(t<0.0006538281104803156)) + ((936.5749348462613*t+-0.4733442865399659)*(t>=0.00065502444113935)*(t<0.0007628264844825172))
   in Membrane
33. Cluster1_PQ2: Ca_extracellular [extracellular] <=> Ca [cytosol]
   modifier: CaChC1PQ2_Membrane [Membrane]
   rate = CaChC1PQ2_Membrane * 0.0
   in Membrane
34. Cluster1_PQ3: Ca_extracellular [extracellular] <=> Ca [cytosol]
   modifier: CaChC1PQ3_Membrane [Membrane]
   rate = CaChC1PQ3_Membrane * ((969.599320594372*t+-0.4950495705360814)*(t>=0.0006362885436125138)*(t<0.0007281982555814832)) + ((797.1720759598237*t+-0.3690204639733476)*(t>=0.0007323763757624556)*(t<0.0008056975925128943))
   in Membrane
35. Cluster1_PQ4: Ca_extracellular [extracellular] <=> Ca [cytosol]
   modifier: CaChC1PQ4_Membrane [Membrane]
   rate = CaChC1PQ4_Membrane * 0.0
   in Membrane
36. Cluster1_PQ6: Ca_extracellular [extracellular] <=> Ca [cytosol]
   modifier: CaChC1PQ6_Membrane [Membrane]
   rate = CaChC1PQ6_Membrane * ((914.2248998116929*t+-0.4596198959131104)*(t>=0.0006002539754291518)*(t<0.0007876031235300789))
   in Membrane
37. Cluster1_PQ5: Ca_extracellular [extracellular] <=> Ca [cytosol]
   modifier: CaChC1PQ5_Membrane [Membrane]
   rate = CaChC1PQ5_Membrane * ((270.57872317957873*t+0.0006078096591622256)*(t>=0.0004003329254525418)*(t<0.0007081023347881979))
   in Membrane
38. Cluster1_PQ7: Ca_extracellular [extracellular] <=> Ca [cytosol]
   modifier: CaChC1PQ7_Membrane [Membrane]
   rate = CaChC1PQ7_Membrane * ((490.8239060448215*t+-0.14493889018949346)*(t>=0.00043501150006156834)*(t<0.000731698094798058)) + ((808.3851440085273*t+-0.37720128269507147)*(t>=0.0007327027292344542)*(t<0.0007984285838312866))
   in Membrane
39. Cluster1_N1: Ca_extracellular [extracellular] <=> Ca [cytosol]
   modifier: CaChC1N1_Membrane [Membrane]
   rate = CaChC1N1_Membrane * 0.0
   in Membrane
40. Cluster1_N5: Ca_extracellular [extracellular] <=> Ca [cytosol]
   modifier: CaChC1N5_Membrane [Membrane]
   rate = CaChC1N5_Membrane * 0.0
   in Membrane
41. Cluster1_R1: Ca_extracellular [extracellular] <=> Ca [cytosol]
   modifier: CaChC1R1_Membrane [Membrane]
   rate = CaChC1R1_Membrane * 0.0
   in Membrane
42. Cluster1_N2: Ca_extracellular [extracellular] <=> Ca [cytosol]
   modifier: CaChC1N2_Membrane [Membrane]
   rate = CaChC1N2_Membrane * 0.0
   in Membrane
43. Cluster1_N8: Ca_extracellular [extracellular] <=> Ca [cytosol]
   modifier: CaChC1N8_Membrane [Membrane]
   rate = CaChC1N8_Membrane * 0.0
   in Membrane
44. Cluster1_N7: Ca_extracellular [extracellular] <=> Ca [cytosol]
   modifier: CaChC1N7_Membrane [Membrane]
   rate = CaChC1N7_Membrane * 0.0
   in Membrane
45. Cluster1_N4: Ca_extracellular [extracellular] <=> Ca [cytosol]
   modifier: CaChC1N4_Membrane [Membrane]
   rate = CaChC1N4_Membrane * ((987.3796128181264*t+-0.506623958367366)*(t>=0.0006557512033753137)*(t<0.0006631522830373199)) + ((987.8651881885986*t+-0.5069457834642039)*(t>=0.0006637057840520805)*(t<0.0006885397608827927))
   in Membrane
46. Cluster1_N6: Ca_extracellular [extracellular] <=> Ca [cytosol]
   modifier: CaChC1N6_Membrane [Membrane]
   rate = CaChC1N6_Membrane * 0.0
   in Membrane
47. Cluster1_N3: Ca_extracellular [extracellular] <=> Ca [cytosol]
   modifier: CaChC1N3_Membrane [Membrane]
   rate = CaChC1N3_Membrane * 0.0
   in Membrane
48. Cluster2_N3: Ca_extracellular [extracellular] <=> Ca [cytosol]
   modifier: CaChC2N3_Membrane [Membrane]
   rate = CaChC2N3_Membrane * 0.0
   in Membrane
49. Cluster2_N1: Ca_extracellular [extracellular] <=> Ca [cytosol]
   modifier: CaChC2N1_Membrane [Membrane]
   rate = CaChC2N1_Membrane * ((782.3892008655986*t+-0.37604155061258554)*(t>=0.00054936927737657)*(t<0.0006356492786933201)) + ((979.0779432931587*t+-0.5010846823738394)*(t>=0.0006364816049519292)*(t<0.0007082001129275113)) + ((884.0169252626926*t+-0.4332293768774418)*(t>=0.000716625039381327)*(t<0.0007624742373525044))
   in Membrane
50. Cluster2_N8: Ca_extracellular [extracellular] <=> Ca [cytosol]
   modifier: CaChC2N8_Membrane [Membrane]
   rate = CaChC2N8_Membrane * ((-670.3322989445236*t+0.3795607135431691)*(t>=0.0003974200233451292)*(t<0.0005056918951324236)) + ((422.28889139484033*t+-0.17403519553465593)*(t>=0.0005088677057849814)*(t<0.0005723976180548862)) + ((732.1128513608836*t+-0.3515246219087988)*(t>=0.0005779816123673393)*(t<0.000937596015434778)) + ((61.25644783645721*t+0.2774678437996788)*(t>=0.0009375968021170828)*(t<0.0013993621770099507))
   in Membrane
51. Cluster2_N7: Ca_extracellular [extracellular] <=> Ca [cytosol]
   modifier: CaChC2N7_Membrane [Membrane]
   rate = CaChC2N7_Membrane * ((964.4922023364879*t+-0.4911689741841074)*(t>=0.0006156545808561436)*(t<0.0006740405255560907)) + ((552.9679945646469*t+-0.20907107929090168)*(t>=0.0006848894809782448)*(t<0.0010115367238804646))
   in Membrane
52. Cluster2_N4: Ca_extracellular [extracellular] <=> Ca [cytosol]
   modifier: CaChC2N4_Membrane [Membrane]
   rate = CaChC2N4_Membrane * 0.0
   in Membrane
53. Cluster2_PQ7: Ca_extracellular [extracellular] <=> Ca [cytosol]
   modifier: CaChC2PQ7_Membrane [Membrane]
   rate = CaChC2PQ7_Membrane * ((-937.4342685129094*t+0.4764795896902823)*(t>=0.0004279557352377536)*(t<0.00043705141377486635)) + ((-630.6102306868859*t+0.3416068825088838)*(t>=0.00044073507473954934)*(t<0.00046568597865225437)) + ((463.3892483424115*t+-0.17742245443440907)*(t>=0.0004771420769674886)*(t<0.0006270865252960785)) + ((959.2865138229294*t+-0.48844373221822635)*(t>=0.0006301069896967001)*(t<0.0006434716385288621)) + ((942.6808631485486*t+-0.477658193269437)*(t>=0.0006467321972679714)*(t<0.0007599344114356888))
   in Membrane
54. Cluster2_N5: Ca_extracellular [extracellular] <=> Ca [cytosol]
   modifier: CaChC2N5_Membrane [Membrane]
   rate = CaChC2N5_Membrane * 0.0
   in Membrane
55. Cluster2_PQ5: Ca_extracellular [extracellular] <=> Ca [cytosol]
   modifier: CaChC2PQ5_Membrane [Membrane]
   rate = CaChC2PQ5_Membrane * 0.0
   in Membrane
56. Cluster2_N2: Ca_extracellular [extracellular] <=> Ca [cytosol]
   modifier: CaChC2N2_Membrane [Membrane]
   rate = CaChC2N2_Membrane * 0.0
   in Membrane
57. Cluster2_PQ2: Ca_extracellular [extracellular] <=> Ca [cytosol]
   modifier: CaChC2PQ2_Membrane [Membrane]
   rate = CaChC2PQ2_Membrane * 0.0
   in Membrane
58. Cluster2_PQ3: Ca_extracellular [extracellular] <=> Ca [cytosol]
   modifier: CaChC2PQ3_Membrane [Membrane]
   rate = CaChC2PQ3_Membrane * ((762.4038095185449*t+-0.34660370643595956)*(t>=0.0005081054653566287)*(t<0.0008435212686742149))
   in Membrane
59. Cluster2_PQ1: Ca_extracellular [extracellular] <=> Ca [cytosol]
   modifier: CaChC2PQ1_Membrane [Membrane]
   rate = CaChC2PQ1_Membrane * ((-38.69195590856092*t+0.05996344671227133)*(t>=0.0004899477788781519)*(t<0.0005038017593395282)) + ((665.2570767087919*t+-0.3053731735702957)*(t>=0.0005253036700941698)*(t<0.000621961758171399)) + ((968.0276189707081*t+-0.493690795367228)*(t>=0.0006221005630071772)*(t<0.0006677356683247305)) + ((807.3675533822043*t+-0.3863766044028401)*(t>=0.0006679303733821288)*(t<0.0008504094080225455))
   in Membrane
60. Cluster2_PQ4: Ca_extracellular [extracellular] <=> Ca [cytosol]
   modifier: CaChC2PQ4_Membrane [Membrane]
   rate = CaChC2PQ4_Membrane * 0.0
   in Membrane
61. Cluster2_R1: Ca_extracellular [extracellular] <=> Ca [cytosol]
   modifier: CaChC2R1_Membrane [Membrane]
   rate = CaChC2R1_Membrane * 0.0
   in Membrane
62. Cluster2_PQ6: Ca_extracellular [extracellular] <=> Ca [cytosol]
   modifier: CaChC2PQ6_Membrane [Membrane]
   rate = CaChC2PQ6_Membrane * ((731.6898845310558*t+-0.3476654092399968)*(t>=0.000547080643751633)*(t<0.0006166726656797996)) + ((940.3507188527974*t+-0.47637946894168043)*(t>=0.0006179121429821977)*(t<0.0006390951368852046)) + ((966.4958132389531*t+-0.49309021505527073)*(t>=0.000639689724342552)*(t<0.000641250065690333)) + ((940.2349256397019*t+-0.47618641422838914)*(t>=0.000643413754987322)*(t<0.000763236039434842))
   in Membrane
63. Cluster2_N6: Ca_extracellular [extracellular] <=> Ca [cytosol]
   modifier: CaChC2N6_Membrane [Membrane]
   rate = CaChC2N6_Membrane * 0.0
   in Membrane

Parameters
d = 0.005 um; N = 1e+09 1; F = 96485.3 1; Ca_rest = 0.05 uM; Charge = 7.539e-05 1; h = 0.04 um; krem = 1500 s-1; beta = 0.089 um; adjust = 1 molecules.um-2; tmax = 0.0008125 s; A0 = 234730 1; sigma = 0.0001452 s
V0 = 0.122088 um3; CaM1_initial = 100 uM; CaM2_initial = 0 uM; deltAP = 0.02 s; q1 = 0 s; q2 = 0.02 s; mem1 = 1 1; mem2 = 1 1; rd = 0.06 uM; dC1PQ1 = 0.01 um; dC1PQ3 = 0.01 um; dC1PQ6 = 0.01 um
dC1PQ4 = 0.01 um; dC1PQ5 = 0.01 um; dC1PQ7 = 0.01 um; dC1PQ2 = 0.01 um; dC1N1 = 0.01 um; dC1N5 = 0.01 um; dC1R1 = 0.01 um; dC1N2 = 0.01 um; dC1N8 = 0.01 um; dC1N7 = 0.01 um; dC1N4 = 0.01 um; dC1N6 = 0.01 um
dC1N3 = 0.01 um; dC2N3 = 0.01 um; dC2N1 = 0.01 um; dC2N8 = 0.01 um; dC2N7 = 0.01 um; dC2N4 = 0.01 um; dC2PQ7 = 0.01 um; dC2N5 = 0.01 um; dC2PQ5 = 0.01 um; dC2N2 = 0.01 um; dC2PQ2 = 0.01 um; dC2PQ3 = 0.01 um
dC2PQ1 = 0.01 um; dC2PQ4 = 0.01 um; dC2R1 = 0.01 um; dC2PQ6 = 0.01 um; dC2N6 = 0.01 um; xC1N1 = 0.0255689 um; xC1N2 = 0.0155295 um; xC1N3 = 0.0124281 um; xC1N4 = 0.00883132 um; xC1N5 = 0.00176176 um; xC1N6 = -0.0029967 um; xC1N7 = -0.00577563 um
xC1N8 = -0.020685 um; yC1N1 = 0.110953 um; yC1N2 = 0.0889459 um; yC1N3 = 0.0746489 um; yC1N4 = 0.111572 um; yC1N5 = 0.0983952 um; yC1N6 = 0.120035 um; yC1N7 = 0.119616 um; yC1N8 = 0.114591 um; yC1R1 = 0.07052 um; xC1R1 = 0.00498215 um; xC2R1 = 0.0123185 um
yC2R1 = -0.126202 um; xC2N1 = 0.00162841 um; xC2N2 = -0.00596594 um; xC2N3 = 0.00211339 um; xC2N4 = 0.0271245 um; xC2N5 = -0.0172118 um; xC2N6 = -0.0186365 um; xC2N7 = 0.00355254 um; xC2N8 = 0.00311497 um; yC2N1 = -0.096817 um; yC2N2 = -0.123946 um; yC2N3 = -0.102117 um
yC2N4 = -0.087922 um; yC2N5 = -0.112827 um; yC2N6 = -0.0817029 um; yC2N7 = -0.10366 um; yC2N8 = -0.0925942 um; xC2PQ1 = -0.0192754 um; xC2PQ2 = 0.010579 um; xC2PQ3 = -0.000346366 um; xC2PQ4 = 0.0171201 um; xC2PQ5 = -0.00602508 um; xC2PQ6 = -0.0190757 um; xC2PQ7 = 0.00851076 um
yC2PQ1 = -0.08249 um; yC2PQ2 = -0.107528 um; yC2PQ3 = -0.0916168 um; yC2PQ4 = -0.0892918 um; yC2PQ5 = -0.0893889 um; yC2PQ6 = -0.108529 um; yC2PQ7 = -0.105206 um; xC1PQ1 = -0.0273984 um; xC1PQ2 = 0.0031783 um; xC1PQ3 = -0.0234744 um; xC1PQ4 = 0.00051634 um; xC1PQ5 = -0.027061 um
xC1PQ6 = 0.0078978 um; xC1PQ7 = 0.00240373 um; yC1PQ1 = 0.0903085 um; yC1PQ2 = 0.101396 um; yC1PQ3 = 0.105783 um; yC1PQ4 = 0.0764682 um; yC1PQ5 = 0.103907 um; yC1PQ6 = 0.110045 um; yC1PQ7 = 0.089945 um